Gene cluster studied by experiment.
Organism: Streptococcus pneumoniae
Genome: CR931683.1, 1204-19971
Loci: SPC23A_0001-SPC23A_0023
Evidence: sequence homology analysis, sugar utilization assay, NMR, gas chromatography and mass spectrometry
PMID: 28837839

Genes in order:

SPC23A_0004 (wzg), 1204-2649 (+)
SPC23A_0005 (wzh), 2651-3382 (+)
SPC23A_0006 (wzd), 3391-4083 (+): transporter, TC 8.A.3.2.3
SPC23A_0007 (wze), 4093-4776 (+): transporter, TC 8.A.3.2.2
SPC23A_0008 (wchA), 4792-6159 (+): transporter, TC 9.B.18.1.2
SPC23A_0009 (wchF), 6190-7368 (+): CAZyme, GT4
SPC23A_0010 (wzy), 7578-8984 (+)
SPC23A_0011 (wchV), 8984-9955 (+): transporter, TC 4.D.1.1.3
SPC23A_0012 (wchW), 9962-11194 (+)
SPC23A_0013 (wzx), 11196-12581 (+)
SPC23A_0014 (wchX), 12589-13737 (+)
SPC23A_0015 (gtp1), 13773-14801 (+)
SPC23A_0016 (gtp2), 14817-15521 (+)
SPC23A_0017 (gtp3), 15536-16369 (+)
SPC23A_0018 (rmlA), 16529-17398 (+)
SPC23A_0019 (rmlC), 17399-17992 (+)
SPC23A_0020 (rmlB), 18005-19054 (+)
SPC23A_0021 (rmlD), 19120-19971 (+)

Name of this entry: O-antigen biosynthesis locus of Streptococcus pneumoniae (PUL0451).